An enzyme class
Reactions measured:
- O2 + Catechol <-> 2-Hydroxymuconate semialdehyde
- O2 + Biphenyl-2,3-diol <-> 2-Hydroxy-6-oxo-6-phenylhexa-2,4-dienoate
- O2 + 2,3-Dihydroxytoluene <-> 2-Hydroxy-6-keto-2,4-heptadienoate
- O2 + 2,3-Dihydroxy-4'-chlorobiphenyl <-> 2-Hydroxy-6-oxo-6-(4'-chlorophenyl)-hexa-2,4-dienoate

EC 1.13.11.39, biphenyl-2,3-diol 1,2-dioxygenase (SABIO-RK enzyme)
Other names: biphenyl-2,3-diol:oxygen 1,2-oxidoreductase (decyclizing); 2,3-dihydroxybiphenyl dioxygenase; biphenyl-2,3-diol dioxygenase; bphC (gene name)
Class: Oxidoreductases > Acting on single donors with incorporation of molecular oxygen > With incorporation of two atoms of oxygen